alpha-D-ribose-1-[N-(phosphonomethyl)glycine] 5-phosphate (cpd32092) in ModelSEED biochemistry

formula C8H14NO12P2, charge -3, mass 377.138; SMILES O=C([O-])C[NH2+]CP(=O)([O-])O[C@H]1O[C@H](COP(=O)([O-])[O-])[C@@H](O)[C@H]1O; InChIKey QNFDONCAERINNR-XVFCMESISA-K

MetaCyc CPD-19239

Formed in:
- H2O + alpha-D-ribose-1-[N-(phosphonomethyl)glycine] 5-triphosphate => PPi + H+ + alpha-D-ribose-1-[N-(phosphonomethyl)glycine] 5-phosphate (rxn42943)
Consumed in:
- S-Adenosyl-L-methionine + Donor-H2 + alpha-D-ribose-1-[N-(phosphonomethyl)glycine] 5-phosphate <=> L-Methionine + Sarcosine + 5'-Deoxyadenosine + Acceptor + 5-phospho-alpha-D-ribosyl 1,2-cyclic phosphate (rxn40853, EC 4.7.1.1)